Mannan-binding lectin A (gene MBL-A, UniProt Q5I2B0, BMDBP01903)

Organism: Bos taurus
Type: enzyme
General function: Involved in calcium ion binding

Associated metabolites
D-Mannose; Sucrose